Cdkn2b (MGI:MGI:104737)
Organism: Mus musculus
Type: Gene Ontology causal activity model

Annotated activities:
- Cdkn2b acts causally upstream of or within spleen development (results in development of spleen primordium) [PMID 22560297]
- Cdkn2b acts causally upstream of or within negative regulation of G1/S transition of mitotic cell cycle [PMID 23154982]